Ommochrome biosynthesis in Drosophila erecta (Fruit fly)

Class: Pigment biosynthesis

Member: Tryptophan 2,3-dioxygenase, gene v, UniProt B3NVC6, EC 1.13.11.11
  L-tryptophan + O2 = N-formyl-L-kynurenine [RHEA:24536]
  Cofactors: heme
  Function: Heme-dependent dioxygenase that catalyzes the oxidative cleavage of the L-tryptophan (L-Trp) pyrrole ring and converts L-tryptophan to N-formyl-L-kynurenine. Catalyzes the oxidative cleavage of the indole moiety.
  Evidence for the pathway: by sequence model
